Zfp366 (MGI:MGI:2178429)
GO-CAM causal activity model. Organism: Mus musculus.

Other statements:
- Zfp366 (located in nucleus) [PMID 16522745]